MNXR158249: HMR 0172

Reaction: heptanoyl-CoA (MNXM1104615) [side 1] = heptanoyl-CoA (MNXM1104615) [side 2]
Mass and charge balanced. Transport between compartments.
Compounds:
- heptanoyl-CoA (MNXM1104615; chebi:78811), C28H44N7O17P3S, charge -4, SMILES CCCCCCC(=O)SCCNC(=O)CCNC(=O)[C@H](O)C(C)(C)COP(=O)([O-])OP(=O)([O-])OC[C@H]1O[C@@H](N2C=NC3=C2N=CN=C3N)[C@H](O)[C@@H]1OP(=O)([O-])[O-]

The same reaction in each source database:
- BiGG HMR_0172 (HMR 0172): Heptanoyl Coenzyme A [mitochondrion] = Heptanoyl Coenzyme A [cytosol]
- VMH HMR_0172: Heptanoyl-CoA [cytosol] => Heptanoyl-CoA [mitochondrion]
